Organism: Homo sapiens
Source: iTALK, subclass

Members (128):
1. ACVR1, ACVR1B, ACVR1C, ACVR2A, ACVR2B, ACVRL1, ART1, BEX3, CAV1, CCN2, CD109, CD44, CD82, CD9, CRIPTO, CXCR4, EGF, EGFL8, EGFR, ENG, EPHB2, ERBB2, ERBB3, ERBB4, FGF1, FGF10, FGF11, FGF12, FGF13, FGF14, FGF16, FGF17, FGF18, FGF19, FGF2, FGF20, FGF21, FGF22, FGF23, FGF3, FGF4, FGF5, FGF6, FGF7, FGF8, FGF9, FGFR1, FGFR2, FGFR3, FGFR4
2. FGFRL1, FLT1, FLT4, FSHR, FZD8, GPC1, GPC4, HBEGF, HGF, IGF1, IGF1R, IGF2, IGF2R, IGFBP4, IGFL1, IGFL2, IGFL3, IGFLR1, INSR, ITGA1, ITGA2, ITGA4, ITGA5, ITGA9, ITGAM, ITGAV, ITGB1, ITGB2, ITGB6, ITGB8, KDR, KIDINS220, KLB, LRP1, LRP6, LYVE1, MAGED1, MET, NCR3, NGF, NGFR, NRP1, NRP2, NTRK1, PDGFA, PDGFB, PDGFC, PDGFD, PDGFRA, PDGFRB
3. PGF, PHEX, PRLR, RET, S1PR1, SCN5A, SCN8A, SDC1, SDC2, SDC3, SDC4, SIRPA, SORCS3, SORT1, ST14, TGFA, TGFB1, TGFB2, TGFB3, TGFBR1, TGFBR2, TGFBR3, TYRO3, VEGFA, VEGFB, VEGFC, VEGFD, VIPR2

Category: growth factor